Automatic matches of the figure's words to Homo sapiens gene names (unchecked): CDH1, JUN, NEDD4, CAT, ICAM1, CCR7, SPHK1, CTNNB1, CAV1

Caption: Curcumin plays a protective role at the priming and the activation stage of renal fibrosis. At the priming stage, curcumin reduces proinflammatory molecular activity and blocks inflammation associated signaling pathways. At the activation stage, curcumin inhibits the expression of renal fibrosis markers, rebuilds the redox balance, blocks MAPK/ERK pathway and TGF-β/Smads pathway, and increases PPAR-γ expression. NF-κB, nuclear factor-kappa B; MCP-1, monocyte chemotactic protein 1; ICAM-1, intercellular adhesion molecule 1; TNF-α, tumor necrosis factor α; IL-1β, interleukin-1β; Cav-1, Caveolin-1; MAPK, mitogen-activated protein kinase; cPLA2, cytosolic phospholipase A2; iPLA2, calcium-independent intracellular PLA2; COX, cyclooxygenase; HO-1, heme oxygenase-1; CCR7, chemokine receptor 7; CCL21, chemokine ligand 21; α-SMA, α smooth muscle actin; Fsp-1, fibroblast-specific protein 1; TGF, transforming growth factor; Sphk1, sphingosine kinase 1; S1P, sphingosine 1-phosphate; PPAR-γ, peroxisome proliferators-activated receptor-γ; SOD, superoxide dismutase; CAT, catalase; GR, glutathione reductase; GPx, glutathione peroxidase; GSH, glutathione; MDA, malondialdehyde; iNOS, inducible nitric oxide synthase; NEDD4, neural precursor cell expressed, developmentally downregulated 4; M6PRBP1, mannose-6-phosphate receptor binding protein 1.
Paper: Recent Advances of Curcumin in the Prevention and Treatment of Renal Fibrosis. Xuejiao Sun, et al. Biomed Res Int. 2017;2017:2418671. PMC5435901, F3
Pathway figure: Curcumin plays a protective role at the priming and the activation stage of renal fibrosis
